Arginine and proline metabolism in Escherichia coli BL21(DE3)
Subsystem of iEC1356_Bl21DE3, a genome-scale metabolic model of Escherichia coli BL21(DE3). It holds 48 reactions and 42 genes.
The model file names no subsystems; reactions are grouped by the subsystem or pathway that their identifiers have in BiGG, VMH, KEGG or MetaCyc, so a group may be only a fragment of its pathway.

1. Acetylornithine deacetylase, EC 3.5.1.16, 3.5.1.14
   N2-Acetyl-L-ornithine + H2O → Acetate + Ornithine  (cytosol)
   Genes: ECD_RS20145
   Rhea 15941, 15942; KEGG R00669; MetaNetX MNXR95377

2. Ornithine carbamoyltransferase, EC 2.1.3.3
   Carbamoyl phosphate + Ornithine ⇌ L-Citrulline + H+ + Phosphate  (cytosol)
   Genes: ECD_RS21695 or Deleted
   Rhea 19514, 19516; KEGG R01398; MetaNetX MNXR102137

3. Argininosuccinate synthase, EC 6.3.4.5
   L-Aspartate + ATP + L-Citrulline → AMP + N(omega)-(L-Arginino)succinate + H+ + Diphosphate  (cytosol)
   Genes: ECD_RS15820
   Rhea 10933, 10935; KEGG R01954; MetaNetX MNXR138060

4. Argininosuccinate lyase, EC 4.3.2.1
   N(omega)-(L-Arginino)succinate ⇌ L-Arginine + Fumarate  (cytosol)
   Genes: ECD_RS20160
   Rhea 24021, 24020; KEGG R01086; MetaNetX MNXR138059

5. Arginine decarboxylase, EC 4.1.1.19
   L-Arginine + H+ → Agmatine + CO2  (cytosol)
   Genes: ECD_RS20990
   Rhea 17641, 17642; KEGG R00566; MetaNetX MNXR95940

6. Agmatinase, EC 3.5.3.11
   Agmatine + H2O → Putrescine + Urea  (cytosol)
   Genes: ECD_RS14460
   Rhea 13929, 13931; KEGG R01157; MetaNetX MNXR95554

7. Putrescine Transaminase, EC 2.6.1.29, 2.6.1.82
   2-Oxoglutarate + Putrescine → 4-Aminobutanal + L-Glutamate  (cytosol)
   Genes: ECD_RS15325
   Rhea 23817, 23819; KEGG R01155; MetaNetX MNXR103337

8. Aminobutyraldehyde dehydrogenase, EC 1.2.1.19, 1.2.1.3, 1.2.1.-
   4-Aminobutanal + H2O + NAD+ → 4-Aminobutanoate + 2 H+ + NADH  (cytosol)
   Genes: ECD_RS07470
   Rhea 19108, 19105; KEGG R02549; MetaNetX MNXR95191

9. 4-aminobutyrate transaminase, EC 2.6.1.19
   4-Aminobutanoate + 2-Oxoglutarate → L-Glutamate + Succinic semialdehyde  (cytosol)
   Genes: ECD_RS13120 or ECD_RS06845
   Rhea 23353, 23352; KEGG R01648; MetaNetX MNXR95186

10. Acetylornithine transaminase, EC 2.6.1.11
   N2-Acetyl-L-ornithine + 2-Oxoglutarate ⇌ N-Acetyl-L-glutamate 5-semialdehyde + L-Glutamate  (cytosol)
   Genes: ECD_RS09010 or ECD_RS16755
   Rhea 18051, 18050; KEGG R02283; MetaNetX MNXR95388

11. N-acetyl-g-glutamyl-phosphate reductase, EC 1.2.1.38
   N-Acetyl-L-glutamate 5-semialdehyde + NADP+ + Phosphate ⇌ N-Acetyl-L-glutamyl 5-phosphate + H+ + NADPH  (cytosol)
   Genes: ECD_RS20150
   Rhea 21590, 21591; KEGG R03443; MetaNetX MNXR95530

12. N-acetylornithine deacetylase
   N-Acetyl-L-glutamate 5-semialdehyde + H2O → Acetate + L-Glutamate 5-semialdehyde  (cytosol)
   Genes: ECD_RS20145
   Rhea 30505, 30503; MetaNetX MNXR101860

13. L-glutamate 5-semialdehyde dehydratase (spontaneous)
   L-Glutamate 5-semialdehyde → 1-Pyrroline-5-carboxylate + H2O + H+  (cytosol)
   Genes: none (spontaneous)
   Rhea 28237, 28234; KEGG R03314; MetaNetX MNXR99897

14. 1-pyrroline-5-carboxylate dehydrogenase, EC 1.5.1.12, 1.2.1.88
   1-Pyrroline-5-carboxylate + 2 H2O + NAD+ → L-Glutamate + H+ + NADH  (cytosol)
   Genes: putA
   Rhea 16417, 16418; KEGG R00707; MetaNetX MNXR102301

15. N-acetylglutamate synthase, EC 2.3.1.1
   Acetyl-CoA + L-Glutamate → N-Acetyl-L-glutamate + CoA + H+  (cytosol)
   Genes: ECD_RS13915
   Rhea 24295, 24292; KEGG R00259; MetaNetX MNXR95259

16. Acetylglutamate kinase, EC 2.7.2.8
   N-Acetyl-L-glutamate + ATP → N-Acetyl-L-glutamyl 5-phosphate + ADP  (cytosol)
   Genes: ECD_RS20155
   Rhea 14632, 14631; KEGG R02649; MetaNetX MNXR95256

17. Glutamate 5-kinase, EC 2.7.2.11
   ATP + L-Glutamate → ADP + L-Glutamate 5-phosphate  (cytosol)
   Genes: ECD_RS01250
   Rhea 14878, 14880; KEGG R00239; MetaNetX MNXR100277

18. Glutamate-5-semialdehyde dehydrogenase, EC 1.2.1.41
   L-Glutamate 5-phosphate + H+ + NADPH → L-Glutamate 5-semialdehyde + NADP+ + Phosphate  (cytosol)
   Genes: ECD_RS01255
   Rhea 19541, 19543; KEGG R03313; MetaNetX MNXR99896

19. Ornithine transaminase, EC 2.6.1.13
   2-Oxoglutarate + Ornithine ⇌ L-Glutamate 5-semialdehyde + L-Glutamate  (cytosol)
   Genes: ECD_RS15325
   Rhea 25163, 25161; KEGG R00667; MetaNetX MNXR102220

20. 2-keto-4-methylthiobutyrate transamination, EC 2.6.1.57, 2.6.1.5
   2-keto-4-methylthiobutyrate + L-Glutamate → 2-Oxoglutarate + L-Methionine  (cytosol)
   Rhea 25799, 25797; KEGG R07396; MetaNetX MNXR95923

21. Succinylornithine transaminase, EC 2.6.1.81
   2-Oxoglutarate + N2-Succinyl-L-ornithine → L-Glutamate + N2-Succinyl-L-glutamate 5-semialdehyde  (cytosol)
   Genes: ECD_RS09010
   Rhea 16954, 16953; KEGG R04217; MetaNetX MNXR104477

22. Succinylglutamic semialdehyde dehydrogenase, EC 1.2.1.71
   H2O + NAD+ + N2-Succinyl-L-glutamate 5-semialdehyde → 2 H+ + NADH + N2-Succinyl-L-glutamate  (cytosol)
   Genes: ECD_RS09000
   Rhea 10813, 10812; KEGG R05049; MetaNetX MNXR104368

23. Succinylglutamate desuccinylase, EC 3.5.1.96
   H2O + N2-Succinyl-L-glutamate → L-Glutamate + Succinate  (cytosol)
   Genes: ECD_RS08990
   Rhea 15170, 15172; KEGG R00411; MetaNetX MNXR104362

24. Pyrroline-5-carboxylate reductase, EC 1.5.1.2
   1-Pyrroline-5-carboxylate + 2 H+ + NADPH → NADP+ + L-Proline  (cytosol)
   Genes: ECD_RS01750
   Rhea 14111, 14112; KEGG R01251; MetaNetX MNXR102302

25. Proline dehydrogenase, EC 1.5.-.-, 1.5.99.8
   FAD + L-Proline → 1-Pyrroline-5-carboxylate + FADH2 + H+  (cytosol)
   Genes: putA
   Rhea 26124, 26127; KEGG R10507; MetaNetX MNXR103187

26. Gamma-hydroxybutyrate dehydrogenase (NADH), EC 1.1.1.61
   H+ + NADH + Succinic semialdehyde ⇌ Gamma-hydroxybutyrate + NAD+  (cytosol)
   Genes: ECD_RS19735
   Rhea 23948, 23950; KEGG R01644; MetaNetX MNXR100140

27. Succinate-semialdehyde dehydrogenase (NAD), EC 1.2.1.16, 1.2.1.24
   H2O + NAD+ + Succinic semialdehyde → 2 H+ + NADH + Succinate  (cytosol)
   Genes: ECD_RS07875
   Rhea 13218, 13219; KEGG R00713; MetaNetX MNXR104540

28. Succinate-semialdehyde dehydrogenase (NADP), EC 1.2.1.79, 1.2.1.16
   H2O + NADP+ + Succinic semialdehyde → 2 H+ + NADPH + Succinate  (cytosol)
   Genes: ECD_RS13115 or ECD_RS07875
   Rhea 13216, 13215; KEGG R00714; MetaNetX MNXR104541

29. Spermidine synthase, EC 2.5.1.16
   S-Adenosylmethioninamine + Putrescine → 5-Methylthioadenosine + H+ + Spermidine  (cytosol)
   Genes: ECD_RS00630
   Rhea 12724, 12721; KEGG R01920; MetaNetX MNXR95860

30. Methylthioadenosine nucleosidase, EC 3.2.2.9, 3.2.2.16
   5-Methylthioadenosine + H2O → 5-Methylthio-D-ribose + Adenine  (cytosol)
   Genes: ECD_RS00825
   Rhea 13620, 13619; KEGG R01401; MetaNetX MNXR101744

31. 5-methylthioribose kinase, EC 2.7.1.100
   5-Methylthio-D-ribose + ATP → 5-Methylthio-5-deoxy-D-ribose 1-phosphate + ADP + H+  (cytosol)
   Rhea 22315, 22312; KEGG R04143; MetaNetX MNXR101760

32. 5-methylthioribose-1-phosphate isomerase, EC 5.3.1.23
   5-Methylthio-5-deoxy-D-ribose 1-phosphate ⇌ 5-Methylthio-5-deoxy-D-ribulose 1-phosphate  (cytosol)
   Rhea 19991, 19992; KEGG R04420; MetaNetX MNXR101759

33. 5-Methylthio-5-deoxy-D-ribulose 1-phosphate dehydratase, EC 4.2.1.109
   5-Methylthio-5-deoxy-D-ribulose 1-phosphate → 2,3-diketo-5-methylthio-1-phosphopentane + H2O  (cytosol)
   Rhea 15550, 15549; KEGG R07392; MetaNetX MNXR125830

34. 2,3-diketo-5-methylthio-1-phosphopentane degradation reaction
   2,3-diketo-5-methylthio-1-phosphopentane + H2O + O2 → 2-keto-4-methylthiobutyrate + Formate + 2 H+ + Phosphate  (cytosol)
   Rhea 27925, 27922; MetaNetX MNXR126322

35. 2,3-diketo-5-methylthio-1-phosphopentane degradation reaction
   2,3-diketo-5-methylthio-1-phosphopentane + 3 H2O + 2 NAD+ → 2-keto-4-methylthiobutyrate + Formate + 4 H+ + 2 NADH + Phosphate  (cytosol)
   MetaNetX MNXR138248

36. Glutathionylspermidine synthetase, EC 6.3.1.8, 6.3.1.9
   ATP + Reduced glutathione + Spermidine → ADP + Glutathionylspermidine + H+ + Phosphate  (cytosol)
   Genes: ECD_RS14895
   Rhea 21272, 21273; KEGG R01917; MetaNetX MNXR100438

37. Glutathionylspermidine amidase, EC 3.5.1.-, 3.5.1.78
   Glutathionylspermidine + H2O → Reduced glutathione + Spermidine  (cytosol)
   Genes: ECD_RS14895
   Rhea 17175, 17173; KEGG R01918; MetaNetX MNXR100437

38. Spermidine acetyltransferase, EC 2.3.1.57
   Acetyl-CoA + Spermidine → N1-Acetylspermidine + CoA + H+  (cytosol)
   Genes: ECD_RS08155
   Rhea 28153, 28151; MetaNetX MNXR104491

39. Spermidine acetyltransferase (N8), EC 2.6.1.29, 2.3.1.57
   Acetyl-CoA + Spermidine → CoA + H+ + N8-Acetylspermidine  (cytosol)
   Genes: ECD_RS08155
   Rhea 28272, 28273; MetaNetX MNXR104492

40. Arginine succinyltransferase, EC 2.3.1.109
   L-Arginine + Succinyl-CoA → CoA + H+ + N2-Succinyl-L-arginine  (cytosol)
   Genes: ECD_RS09005
   Rhea 15185, 15187; KEGG R00832; MetaNetX MNXR96115

41. Succinylarginine dihydrolase, EC 3.5.3.23
   2 H2O + 2 H+ + N2-Succinyl-L-arginine → CO2 + 2 Ammonium + N2-Succinyl-L-ornithine  (cytosol)
   Genes: ECD_RS08995
   Rhea 19534, 19535; KEGG R04189; MetaNetX MNXR104239

42. Ornithine Decarboxylase, EC 4.1.1.17
   H+ + Ornithine → CO2 + Putrescine  (cytosol)
   Genes: ECD_RS14605 or ECD_RS03335
   Rhea 22964, 22967; KEGG R00670; MetaNetX MNXR102209

43. Adenosylmethionine decarboxylase, EC 4.1.1.50
   S-Adenosyl-L-methionine + H+ → S-Adenosylmethioninamine + CO2  (cytosol)
   Genes: ECD_RS00625
   Rhea 15982, 15983; KEGG R00178; MetaNetX MNXR95455

44. Aminopropylcadaverine synthase, EC 2.5.1.16
   1,5-Diaminopentane + S-Adenosylmethioninamine → 5-Methylthioadenosine + H+ + N-3-aminopropyl-1,5-diaminopentane  (cytosol)
   Genes: ECD_RS00630
   Rhea 33387, 33389; KEGG R08359; MetaNetX MNXR95867

45. Aminopeptidase (pro-gly)
   H2O + L-Prolinylglycine → Glycine + L-Proline  (cytosol)
   Genes: ECD_RS21725 or ECD_RS01220 or ECD_RS12560 or ECD_RS04970
   Rhea 28802, 28799; MetaNetX MNXR95829

46. Arginine decarboxylase, EC 4.1.1.19
   L-Arginine + H+ → Agmatine + CO2  (periplasm)
   Genes: ECD_RS14465
   Rhea 17641, 17642; KEGG R00566; MetaNetX MNXR95940

47. Carbamoyl-phosphate synthase (glutamine-hydrolysing), EC 6.3.5.5
   2 ATP + L-Glutamine + H2O + Bicarbonate → 2 ADP + Carbamoyl phosphate + L-Glutamate + 2 H+ + Phosphate  (cytosol)
   Genes: ECD_RS00185 and carB
   Rhea 18635, 18633; KEGG R00575; MetaNetX MNXR96485

48. GUANIDINOBUTANAMIDE-NH3-RXN, EC 3.5.1.4
   4 Guanidinobutanamide + H2O → 4 Guanidinobutanoate + Ammonium  (cytosol)
   Genes: ECD_RS04635
   Rhea 34375, 34376; KEGG R03180; MetaNetX MNXR95812